Regulator: atenolol
Type: chemical
Organism: Homo sapiens
Identifier: CHEBI:2904

Targets:
- atenolol (chemical) down-regulates the activity of ADRB2 by chemical inhibition. PMID 10079020